Pathway figure: Biosynthetic pathway of cardiac glycosides
Paper: Cytotoxic cardiac glycosides and coumarins from Antiaris toxicaria. Li-Shian Shi, et al. Bioorg Med Chem. ;22(6):1889-1898. PMC4334368, S1
